One subsystem of iAF692, a genome-scale metabolic model of Methanosarcina barkeri str. Fusaro: 15 reactions and 22 genes.

reaction | equation | compartment | EC | gene rule | PMID
Enolase | D-Glycerate 2-phosphate <=> H2O + Phosphoenolpyruvate | cytosol | 4.2.1.11 | Mbar_A2850 | -
Pyruvate kinase | ADP + H+ + Phosphoenolpyruvate => ATP + Pyruvate | cytosol | 2.7.1.40 | Mbar_A0175 | -
Pyruvate decarboxylase | H+ + Pyruvate => Acetaldehyde + CO2 | cytosol | 4.1.1.1 | Mbar_A1429 | -
Phosphoenolpyruvate synthase | ATP + H2O + Pyruvate => AMP + 2 H+ + Phosphoenolpyruvate + Phosphate | cytosol | 2.7.9.2 | Mbar_A2223 or Mbar_A3094 or Mbar_A3264 | -
ADP-dependent glucokinase | ADP + D-Glucose => AMP + D-Glucose 6-phosphate + H+ | cytosol | 2.7.1.147 | Mbar_A2005 | -
Glucose-6-phosphate isomerase | D-Glucose 6-phosphate <=> D-Fructose 6-phosphate | cytosol | 5.3.1.9 | Mbar_A1750 | -
PFK  adp | ADP + D-Fructose 6-phosphate => AMP + D-Fructose 1,6-bisphosphate + H+ | cytosol | 2.7.1.146 | Mbar_A2004 | -
Fructose-bisphosphate aldolase | D-Fructose 1,6-bisphosphate <=> Dihydroxyacetone phosphate + Glyceraldehyde 3-phosphate | cytosol | 4.1.2.13 | Mbar_A2224 or Mbar_A0753 or Mbar_A0176 | -
Triose-phosphate isomerase | Dihydroxyacetone phosphate <=> Glyceraldehyde 3-phosphate | cytosol | 5.3.1.1 | Mbar_A0934 | -
Glyceraldehyde-3-phosphate dehydrogenase | Glyceraldehyde 3-phosphate + Nicotinamide adenine dinucleotide + Phosphate <=> 3-Phospho-D-glyceroyl phosphate + H+ + Nicotinamide adenine dinucleotide - reduced | cytosol | 1.2.1.12, 1.2.1.59 | Mbar_A3564 or Mbar_A2189 | -
Acylphosphatase | 3-Phospho-D-glyceroyl phosphate + H2O => 3-Phospho-D-glycerate + H+ + Phosphate | cytosol | 3.6.1.7 | Mbar_A3282 | -
Phosphoglycerate kinase | 3-Phospho-D-glycerate + ATP <=> 3-Phospho-D-glyceroyl phosphate + ADP | cytosol | 2.7.2.3 | Mbar_A1808 or Mbar_A3562 | -
Glyceraldehyde-3-phosphate dehydrogenase (NAD(P)+) (phosphorylating) | 3-Phospho-D-glyceroyl phosphate + H+ + Nicotinamide adenine dinucleotide phosphate - reduced <=> Glyceraldehyde 3-phosphate + Nicotinamide adenine dinucleotide phosphate + Phosphate | cytosol | 1.2.1.13, 1.2.1.59 | Mbar_A3564 or Mbar_A2189 | -
Phosphoglycerate mutase | D-Glycerate 2-phosphate <=> 3-Phospho-D-glycerate | cytosol | 5.4.2.1, 5.4.2.11, 5.4.2.12 | Mbar_A3283 or Mbar_A1223 or Mbar_A2222 | -
Fructose-bisphosphatase | D-Fructose 1,6-bisphosphate + H2O => D-Fructose 6-phosphate + Phosphate | cytosol | 3.1.3.11 | Mbar_A1836 | -

Subsystem: Glycolysis/Gluconeogenesis